MNXR166779: eugenol synthase

Reaction: a coniferyl ester (MNXM16832) + NADPH (MNXM738702) = eugenol (MNXM3594) + NADP(+) (MNXM5) + a carboxylate (MNXM739611)
Not balanced or not checked.
Compounds:
- a coniferyl ester (MNXM16832; chebi:64292), C11H11O4*, charge 0, SMILES [*]C(=O)OC/C=C/C1=CC=C(O)C(OC)=C1
- NADPH (MNXM738702; chebi:57783), C21H26N7O17P3, charge -4, SMILES NC(=O)C1=CN([C@@H]2O[C@H](COP(=O)([O-])OP(=O)([O-])OC[C@H]3O[C@@H](N4C=NC5=C4N=CN=C5N)[C@H](OP(=O)([O-])[O-])[C@@H]3O)[C@@H](O)[C@H]2O)C=CC1
- eugenol (MNXM3594; chebi:4917), C10H12O2, charge 0, SMILES C=CCC1=CC(OC)=C(O)C=C1
- NADP(+) (MNXM5; chebi:58349), C21H25N7O17P3, charge -3, SMILES NC(=O)C1=CC=C[N+]([C@@H]2O[C@H](COP(=O)([O-])OP(=O)([O-])OC[C@H]3O[C@@H](N4C=NC5=C4N=CN=C5N)[C@H](OP(=O)([O-])[O-])[C@@H]3O)[C@@H](O)[C@H]2O)=C1
- a carboxylate (MNXM739611; chebi:29067), CO2*, charge -1, SMILES [*]C(=O)[O-]
EC numbers: 1.1.1.318 (eugenol synthase)

The same reaction in each source database:
- Rhea 32655: eugenol + a carboxylate + NADP(+) = a coniferyl ester + NADPH
